Reaction: Na+ + Taurocholate <-> Na+ + Taurocholate (SABIO-RK)

Rattus norvegicus: enzyme, Slc10a1 (P26435). Source: Contribution of sodium taurocholate co-transporting polypeptide to the uptake of its possible substrates into rat hepatocytes (PMID 9694967).
  - Na+ + Taurocholate => Na+ + Taurocholate; tissue liver; rate law Michaelis-Menten; recombinant; pH 7.3, 37 °C; Km(Taurocholate) 1.74e-05 ± 3.3e-06 M, Vmax 2.417e-08 ± 2.667e-09 mol s^-1 g^-1, concentration(Na+) 0.142 M
  - Na+ + Taurocholate => Na+ + Taurocholate; tissue hepatocyte; rate law Michaelis-Menten; pH 7.3, 37 °C; concentration(Na+) 0.142 M, Vmax 2.717e-08 ± 2.5e-09 mol s^-1 g^-1, Km(Taurocholate) 1.77e-05 ± 2.8e-06 M